dimethyl sulfide degradation II (oxidation) (MetaCyc pathway)

5 reactions in ModelSEED biochemistry, ordered through shared intermediates.

1. NADPH + O2 + H+ + Methyl sulfide => H2O + NADP + DMSO
  dimethylsulfide hydroxylase, rxn25826; EC 1.14.13.-, 1.14.13.M46
2. NADPH + O2 + H+ + DMSO => H2O + NADP + Dimethyl sulfone
  dimethylsulfoxide hydroxylase, rxn25827; EC 1.14.13.-
3. O2 + FMNH2 + Dimethyl sulfone => H2O + FMN + Formaldehyde + H+ + methanesulfinate
  unnamed reaction, rxn45564; EC 1.14.14.35
4. O2 + FMNH2 + methanesulfinate => H2O + FMN + methanesulfonate
  unnamed reaction, rxn46387
5. O2 + FMNH2 + methanesulfonate => H2O + FMN + Formaldehyde + Sulfite
  FMNH2-dependent monooxygenase (methanesulfonate), rxn08468; EC 1.14.14.34

Classes: Dimethylsulfide Degradation; Sulfur Compound Metabolism; Inorganic Nutrient Metabolism; Degradation/Utilization/Assimilation